# Imperata rhizome (JP19)
KEGG drug D06786

Properties
  Source: Imperata cylindrica
  Component: Cylindrin, Arundoin, Fernenol, Simiarenol, Isoarborinol, Sucrose, Glucose, Fructose, Citrate, Malate, Fernenol, D-Xylose, Potassium salt

Efficacy
  Anti-inflammatory, Diuretic, Hemostatic

Classification
  Therapeutic category of drugs in Japan > 5  Crude drugs and Chinese medicine formulations > 51  Crude drugs > 510  Crude drugs > 5100  Crude drugs
  Risk category of Japanese OTC drugs > Third-class OTC drugs > Crude drugs > Imperata rhizome
  Traditional Chinese Medicine in Japan > Crude drugs > Other drugs > Hemostatic drugs
  Crude drugs > Monocot plants > Poaceae (grass family)
  Drugs listed in the Japanese Pharmacopoeia > Crude drugs

Comment
  Poaceae (grass family) Imperata rhizome
  Major component: Cylindrin
  Therapeutic category: 5100
  Product: D06786<JP>

Cross-references
  PubChem: 47208437
